SNARE complex (SNAP23, STX1A)

Organism: Homo sapiens

Subunits
Synaptosomal-associated protein 23 (SNAP23, UniProt O00161). Essential component of the high affinity receptor for the general membrane fusion machinery and an important regulator of transport vesicle docking and fusion.
Syntaxin-1A (STX1A, UniProt Q16623). Potentially involved in docking of synaptic vesicles at presynaptic active zones. May play a critical role in neurotransmitter exocytosis. May mediate Ca(2+)-regulation of exocytosis acrosomal reaction in sperm.